Organism: Homo sapiens
Source: DisGeNet, disease

Members (68):
1. ANKRD11, AVPR1A, BDNF, CDH10, CEP41, CHD2, CHD8, CIC, CIRBP, CNTNAP2, CTTNBP2, DHCR24, DIO2, DIO3, DIP2A, DIPK2A, DIPK2B, DLG4, DLX1, DNMT3A, DNMT3B, DPP10, DPP6, DPYD, EN2, FOXP1, GABRA5, GABRB3, GPR50, GRIN2B, GTF2I, HEY1, HFE, IL1RAPL1, IQGAP3, ITGB3, JARID2, LAMC3, LRRN3, LRRTM3, MEF2C, MTNR1A, MTNR1B, NEMF, NLGN4X, NRXN1, NRXN2, NTSR1, OXTR, PCDH9
2. PTCHD1, RAI1, RELN, RYR2, SCN1A, SFSWAP, SHANK3, SIN3A, SLC16A2, SNTG2, SOX5, SOX9, TBL1X, TET1, TET3, TSHZ3, UNC80, UPP2

Category: Autism Spectrum Disorders